Organism: Homo sapiens

Regulation collected from pathway and interaction resources:
1. hsa-miR-15a-5p targets the mRNA of [this gene product] [miRecords; PMID 18362358]
2. hsa-miR-16 targets the mRNA of [this gene product] [miRecords; PMID 18362358]

Intercellular roles and location: intracellular, receptor, transmembrane

Target: SLC35B3
Identifier: Q9H1N7
Protein name: Adenosine 3'-phospho 5'-phosphosulfate transporter 2